Organism: Nitrobacter winogradskyi Nb-255
Source: RegPrecise 3
Regulator type: Transcription factor
Regulation mode: repressor (activator)
Size: 8 genes in 3 operons
Method: comparative genomics reconstruction; positions are relative to the first gene's start codon

Regulated operons:
Operon blr6062
  Sites: CGATTGATCCAAATCAAGAT at -139 (score 5.3); GCCTTGACCTAAGTCAACGA at -77 (score 5.1)
  blr6062 (Nwi_1034): Putative cytochrome C6 precursor
Operon hemA
  Site: CATTTGCGCCAGAGCAAATT at -141 (score 4.3)
  hemA (Nwi_0242): 5-aminolevulinate synthase (EC 2.3.1.37)
Operon ctaC-ctaD-ctaB-ctaX-ctaG-ctaE
  Site: TGTTTGATACAGCGCAAAGA at -196 (score 4.5)
  ctaC (Nwi_0761): Cytochrome c oxidase polypeptide II (EC 1.9.3.1)
  ctaD (Nwi_0762): Cytochrome c oxidase polypeptide I (EC 1.9.3.1)
  ctaB (Nwi_0763): Heme O synthase, protoheme IX farnesyltransferase (EC 2.5.1.-) COX10-CtaB
  ctaX (Nwi_0764): Hypothetical protein in cta gene cluster
  ctaG (Nwi_0765): Cytochrome oxidase biogenesis protein Cox11-CtaG, copper delivery to Cox1
  ctaE (Nwi_0766): Cytochrome c oxidase polypeptide III (EC 1.9.3.1)

Regulon: FnrN/FixK/AadR regulon
Biological process: Oxidative stress response; Nitrogen fixation
Effector: Oxygen
Regulator family: CRP
Regulator locus tag: Nwi_1036, Nwi_2061
Regulog: FnrN/FixK/AadR - Rhizobiales
